Resveratrol (part 34 of 38)
Homo sapiens, Comparative Toxicogenomics Database, MeSH D000077185

- Resveratrol inhibits the reaction [quinone results in decreased cellular metabolic process], in Retinal Pigment Epithelium, Cells, Cultured (PMID 32334435)
- Resveratrol promotes the reaction [nano-diamino-tetrac results in decreased cellular metabolic process], in Gingiva, Epidermis, Cell Line, Tumor (PMID 31883986)
- Resveratrol promotes the reaction [nano-diamino-tetrac results in decreased cellular metabolic process], in Tongue, Cell Line, Tumor (PMID 31883986)
- Resveratrol results in decreased cellular metabolic process, in Tongue, Cell Line, Tumor (PMID 31336132, 31883986, 32621571)
- Resveratrol results in decreased cellular metabolic process, in Mouth, Gingiva, Cell Line, Tumor (PMID 31336132)
- Resveratrol results in decreased cellular metabolic process, in Gingiva, Epidermis, Cell Line, Tumor (PMID 31883986)
- Resveratrol results in decreased cellular metabolic process, in MCF-7 Cells (PMID 29705353)
- Resveratrol results in decreased cellular metabolic process, in Breast, Cell Line, Tumor (PMID 29705353)
- Thyroxine inhibits the reaction [Resveratrol results in decreased cellular metabolic process], in Tongue, Cell Line, Tumor (PMID 31336132)
- Thyroxine inhibits the reaction [Resveratrol results in decreased cellular metabolic process], in Mouth, Gingiva, Cell Line, Tumor (PMID 31336132)
- [xanthohumol co-treated with Resveratrol] results in decreased cellular metabolic process, in Pancreas, Cell Line, Tumor (PMID 32070777)
- Resveratrol inhibits the reaction [hydroquinone results in decreased cellular respiration], in Retinal Pigment Epithelium, Cells, Cultured, Mitochondria (PMID 32334435)
- [Resveratrol affects cellular response to ionizing radiation] which affects cellular response to DNA damage stimulus, in MCF-7 Cells (PMID 29336987)
- Resveratrol analog results in increased cellular response to DNA damage stimulus, in Lung, Cell Line, Tumor (PMID 25776512)
- Resveratrol inhibits the reaction [Estradiol results in increased cellular response to DNA damage stimulus], in Breast, Cell Line (PMID 28960787)
- Resveratrol inhibits the reaction [Rotenone results in increased cellular response to DNA damage stimulus], in Neurons, Cell Line, Tumor (PMID 21778691)
- Resveratrol results in increased cellular response to DNA damage stimulus, in Lung, Cell Line, Tumor (PMID 25776512)
- Resveratrol inhibits the reaction [Oxygen deficiency affects cellular response to hypoxia], in MCF-7 Cells (PMID 23452621)
- Resveratrol affects cellular response to ionizing radiation, in MCF-7 Cells (PMID 23452621, 29336987)
- [Resveratrol affects cellular response to ionizing radiation] which affects negative regulation of mitotic cell cycle, in MCF-7 Cells (PMID 29336987)
- [Resveratrol affects cellular response to ionizing radiation] which affects superoxide dismutase activity, in MCF-7 Cells (PMID 29336987)
- [Resveratrol affects cellular response to ionizing radiation] which affects the activity of CAT protein, in MCF-7 Cells (PMID 29336987)
- [Resveratrol affects cellular response to ionizing radiation] which affects the expression of CASP8 protein, in MCF-7 Cells (PMID 29336987)
- [Resveratrol affects cellular response to ionizing radiation] which results in increased lipid catabolic process, in MCF-7 Cells (PMID 29336987)
- [Resveratrol affects cellular response to ionizing radiation] which results in increased protein oxidation, in MCF-7 Cells (PMID 29336987)
- Resveratrol affects cellular response to UV-B, in HaCaT Cells (PMID 33562002, 36063024)
- [Resveratrol affects cellular response to UV-B] which results in decreased nucleotide-excision repair, in HaCaT Cells (PMID 33562002)
- [[Resveratrol affects cellular response to UV-B] which results in decreased nucleotide-excision repair] which results in increased abundance of Pyrimidine Dimers, in HaCaT Cells (PMID 33562002)
- [Resveratrol affects cellular response to UV-B] which results in increased expression of MAPK8 protein modified form, in HaCaT Cells (PMID 36063024)
- [Resveratrol affects cellular response to UV-B] which results in increased expression of MAPK9 protein modified form, in HaCaT Cells (PMID 36063024)
- [Resveratrol affects cellular response to UV-B] which results in increased positive regulation of apoptotic process, in HaCaT Cells (PMID 33562002)
- [Resveratrol affects cellular response to UV-B] which results in increased positive regulation of transcription by transcription factor localization, in HaCaT Cells (PMID 36063024)
- [[Resveratrol affects cellular response to UV-B] which results in increased positive regulation of transcription by transcription factor localization] which results in increased activity of and affects the localization of NFE2L2 protein, in HaCaT Cells (PMID 36063024)
- Resveratrol results in increased cellular response to UV-B, in Epidermis, Cell Line, Tumor (PMID 19397895)
- Resveratrol results in increased cellular response to UV-B, in HaCaT Cells (PMID 36063024)
- [Resveratrol results in increased cellular response to UV-B] which results in increased expression of HMOX1 mRNA, in HaCaT Cells (PMID 36063024)
- [Resveratrol results in increased cellular response to UV-B] which results in increased expression of MAPK8 protein, in HaCaT Cells (PMID 36063024)
- [Resveratrol results in increased cellular response to UV-B] which results in increased expression of MAPK9 protein, in HaCaT Cells (PMID 36063024)
- Resveratrol results in decreased cellular response to virus, in Muscle, Striated, Muscle Cells, Cell Line, Tumor (PMID 25692777)
- PIM1 protein affects the reaction [Resveratrol inhibits the reaction [Glucose results in increased cellular senescence]], in Adipose Tissue, Mesenchymal Stem Cells (PMID 27049278)
- PIM1 protein affects the reaction [Resveratrol inhibits the reaction [Hydrogen Peroxide results in increased cellular senescence]], in Adipose Tissue, Mesenchymal Stem Cells (PMID 27049278)
- [Resveratrol co-treated with SIRT1 protein] inhibits the reaction [Everolimus results in increased cellular senescence], in Umbilical Veins, Endothelial Cells, Cells, Cultured (PMID 19520256)
- [Resveratrol co-treated with SIRT1 protein] inhibits the reaction [Sirolimus results in increased cellular senescence], in Umbilical Veins, Endothelial Cells, Cells, Cultured (PMID 19520256)
- Resveratrol inhibits the reaction [Glucose results in increased cellular senescence], in Adipose Tissue, Mesenchymal Stem Cells (PMID 27049278)
- Resveratrol inhibits the reaction [Hydrogen Peroxide results in increased cellular senescence], in Fibroblasts, Cell Line (PMID 19471118)
- Resveratrol inhibits the reaction [Hydrogen Peroxide results in increased cellular senescence], in Human Umbilical Vein Endothelial Cells (PMID 23859249, 26443543)
- Resveratrol inhibits the reaction [Hydrogen Peroxide results in increased cellular senescence], in Adipose Tissue, Mesenchymal Stem Cells (PMID 27049278)
- Resveratrol results in decreased cellular senescence, in Cell Line, Tumor (PMID 19471118)
- 3-((3-trifluoromethyl)phenyl)-5-((3-carboxyphenyl)methylene)-2-thioxo-4-thiazolidinone inhibits the reaction [Colforsin promotes the reaction [Resveratrol results in increased chloride transport]], in Nose, Epithelial Cells (PMID 25946147)
- Colforsin promotes the reaction [Resveratrol results in increased chloride transport], in Nose, Epithelial Cells (PMID 25946147)
- Resveratrol results in increased chloride transport, in Nose, Epithelial Cells (PMID 25946147)
- [Resveratrol co-treated with pterostilbene co-treated with Quercetin co-treated with tocotrienol, delta co-treated with Niacin] results in decreased cholesterol biosynthetic process, in Serum (PMID 24319627)
- Resveratrol affects chromatin organization, in HeLa Cells (PMID 23814181)
- [Resveratrol affects chromatin organization] which affects DNA repair, in HeLa Cells (PMID 23814181)
- Resveratrol results in decreased collagen binding involved in cell-matrix adhesion, in Blood Platelets (PMID 26482867)
- Resveratrol results in decreased cyclooxygenase pathway, in Macrophages, Cell Line (PMID 24149798)
- Acetylcysteine inhibits the reaction [Resveratrol results in increased detection of oxidative stress], in Human Umbilical Vein Endothelial Cells, Cells, Cultured (PMID 25656643)
- Resveratrol inhibits the reaction [AGT protein results in increased detection of oxidative stress], in Human Umbilical Vein Endothelial Cells, Mitochondria (PMID 26443543)
- Resveratrol inhibits the reaction [Pyruvaldehyde results in increased detection of oxidative stress], in Hep G2 Cells (PMID 22917016)
- Resveratrol results in increased detection of oxidative stress, in Human Umbilical Vein Endothelial Cells, Cells, Cultured (PMID 25656643)
- Sulfaphenazole inhibits the reaction [Resveratrol results in increased detection of oxidative stress], in Human Umbilical Vein Endothelial Cells, Cells, Cultured (PMID 25656643)
- [2,5,7,8-tetramethyl-2R-(4R,8R,12-trimethyltridecyl)chroman-6-yloxy acetic acid co-treated with methylselenic acid co-treated with Resveratrol] results in decreased DNA biosynthetic process, in Mammary Glands, Human, Cell Line, Tumor (PMID 18444175)
- Resveratrol results in decreased endothelial tube morphogenesis, in Human Umbilical Vein Endothelial Cells (PMID 25550561)
- Resveratrol inhibits the reaction [Lipopolysaccharides results in increased epithelial to mesenchymal transition], in Prostate, Cell Line, Tumor (PMID 25069516)
- Resveratrol inhibits the reaction [TGFB1 protein results in increased epithelial to mesenchymal transition], in Colon, Cell Line, Tumor (PMID 25884904)
- Resveratrol results in increased epithelial to mesenchymal transition, in HCT116 Cells (PMID 26959057)
- Resveratrol results in increased epithelial to mesenchymal transition, in Colon, Cell Line, Tumor (PMID 26959057)
- SIRT1 protein affects the reaction [Resveratrol results in increased epithelial to mesenchymal transition], in HCT116 Cells (PMID 26959057)
- SIRT1 protein affects the reaction [Resveratrol results in increased epithelial to mesenchymal transition], in Colon, Cell Line, Tumor (PMID 26959057)
- Resveratrol affects ERK1 and ERK2 cascade, in Lung, Epithelial Cells, Cells, Cultured (PMID 24617573)
- Resveratrol results in increased erythrocyte maturation, in Erythroid Precursor Cells, Erythroblasts (PMID 23975182)
- Resveratrol inhibits the reaction [Indomethacin results in decreased establishment of skin barrier], in Caco-2 Cells (PMID 23668856)
- Resveratrol inhibits the reaction [TGFB2 protein results in increased fibroblast migration], in Skin, Fibroblasts, Cells, Cultured (PMID 25707573)
- Resveratrol inhibits the reaction [[Glucose affects mitotic cell cycle process] which results in decreased G0 to G1 transition], in Mesangial Cells, Cells, Cultured (PMID 38156429)
- [[xanthohumol co-treated with Resveratrol] affects mitotic cell cycle process] which results in decreased G0 to G1 transition, in Pancreas, Cell Line, Tumor (PMID 32070777)
- Resveratrol inhibits the reaction [[Glucose affects mitotic cell cycle process] which results in increased G2/M transition of mitotic cell cycle], in Mesangial Cells, Cells, Cultured (PMID 38156429)
- [[xanthohumol co-treated with Resveratrol] affects mitotic cell cycle process] which results in increased G2/M transition of mitotic cell cycle, in Pancreas, Cell Line, Tumor (PMID 32070777)
- Resveratrol inhibits the reaction [Atorvastatin results in decreased glucose catabolic process], in Hep G2 Cells (PMID 26616219)
- Resveratrol inhibits the reaction [Rifampin results in decreased glucose catabolic process], in Hep G2 Cells (PMID 26616219)
- Resveratrol results in decreased glucose import across plasma membrane, in Ovary, Cell Line, Tumor (PMID 17825886)
- Resveratrol inhibits the reaction [GBA1 protein mutant form results in increased glucosylceramide biosynthetic process], in Fibroblasts, Cell Line (PMID 26027833)
- Resveratrol analog results in decreased glutathione biosynthetic process, in Jurkat Cells (PMID 24398169)
- Resveratrol analog results in decreased glutathione biosynthetic process, in Lung, Cell Line, Tumor (PMID 25776512)
- Resveratrol inhibits the reaction [Hydrogen Peroxide results in decreased glutathione biosynthetic process], in Human Umbilical Vein Endothelial Cells (PMID 23329528)
- Resveratrol results in decreased glutathione biosynthetic process, in Lung, Cell Line, Tumor (PMID 25776512)
- Arsenic Trioxide promotes the reaction [Resveratrol affects glutathione metabolic process], in Myeloid Progenitor Cells, Cell Line, Tumor (PMID 25144547)
- Arsenic Trioxide promotes the reaction [[Resveratrol affects glutathione metabolic process] which results in decreased abundance of Glutathione], in Myeloid Progenitor Cells, Cell Line, Tumor (PMID 25144547)
- Resveratrol affects glutathione metabolic process, in Myeloid Progenitor Cells, Cell Line, Tumor (PMID 25144547)
- [Resveratrol affects glutathione metabolic process] which results in decreased abundance of Glutathione, in Myeloid Progenitor Cells, Cell Line, Tumor (PMID 25144547)
- Resveratrol promotes the reaction [Arsenic Trioxide results in increased glutathione metabolic process], in Myeloid Progenitor Cells, Cell Line, Tumor (PMID 25144547)
- Resveratrol promotes the reaction [[Arsenic Trioxide results in increased glutathione metabolic process] which results in decreased abundance of Glutathione], in Myeloid Progenitor Cells, Cell Line, Tumor (PMID 25144547)
- Resveratrol affects glutathione peroxidase activity, in Fibroblasts, Cells, Cultured (PMID 25159844)
- Resveratrol analog results in decreased glutathione peroxidase activity, in Lung, Cell Line, Tumor (PMID 25776512)
- Resveratrol inhibits the reaction [tert-Butylhydroperoxide results in decreased glutathione peroxidase activity], in Human Umbilical Vein Endothelial Cells (PMID 25522270)
- Resveratrol results in decreased glutathione peroxidase activity, in Lung, Cell Line, Tumor (PMID 25776512)
- SIRT3 mutant form inhibits the reaction [Resveratrol inhibits the reaction [tert-Butylhydroperoxide results in decreased glutathione peroxidase activity]], in Human Umbilical Vein Endothelial Cells (PMID 25522270)
- [Resveratrol binds to SLC2A1 protein] which results in decreased hexose transmembrane transport, in Cell Membrane (PMID 23615963)
- Resveratrol analog results in decreased histamine secretion, in Mast Cells, Cell Line (PMID 24832111)
- Resveratrol results in decreased histone H3 acetylation, in Skin, Fibroblasts, Cells, Cultured (PMID 24582596)
- Resveratrol results in decreased histone H3 acetylation, in Neurons, Cell Line, Tumor (PMID 21778691)
- Resveratrol inhibits the reaction [Caffeine results in increased histone H3-K14 acetylation], in Fetus, Hepatocytes, Cell Line (PMID 30825513)
- Resveratrol inhibits the reaction [[Caffeine results in increased histone H3-K14 acetylation] which results in increased expression of HMGCR mRNA], in Fetus, Hepatocytes, Cell Line (PMID 30825513)
- Resveratrol inhibits the reaction [[Caffeine results in increased histone H3-K14 acetylation] which results in increased expression of HMGCS1 mRNA], in Fetus, Hepatocytes, Cell Line (PMID 30825513)
- Resveratrol inhibits the reaction [[Caffeine results in increased histone H3-K14 acetylation] which results in increased expression of SREBF2 mRNA], in Fetus, Hepatocytes, Cell Line (PMID 30825513)
- Resveratrol inhibits the reaction [Hydrocortisone results in increased histone H3-K14 acetylation], in Fetus, Hepatocytes, Cell Line (PMID 30776459)
- Resveratrol inhibits the reaction [[Hydrocortisone results in increased histone H3-K14 acetylation] which results in increased expression of FASN mRNA], in Fetus, Hepatocytes, Cell Line (PMID 30776459)
- Resveratrol inhibits the reaction [[Hydrocortisone results in increased histone H3-K14 acetylation] which results in increased expression of SREBF1 mRNA], in Fetus, Hepatocytes, Cell Line (PMID 30776459)
- Resveratrol results in decreased histone H3-K14 acetylation, in Fetus, Hepatocytes, Cell Line (PMID 30776459, 30825513)
- Resveratrol inhibits the reaction [Caffeine results in increased histone H3-K27 acetylation], in Fetus, Hepatocytes, Cell Line (PMID 30825513)
- Resveratrol inhibits the reaction [[Caffeine results in increased histone H3-K27 acetylation] which results in increased expression of HMGCR mRNA], in Fetus, Hepatocytes, Cell Line (PMID 30825513)
- Resveratrol inhibits the reaction [[Caffeine results in increased histone H3-K27 acetylation] which results in increased expression of SREBF2 mRNA], in Fetus, Hepatocytes, Cell Line (PMID 30825513)
- Resveratrol inhibits the reaction [Hydrocortisone results in increased histone H3-K27 acetylation], in Fetus, Hepatocytes, Cell Line (PMID 30776459)
- Resveratrol inhibits the reaction [[Hydrocortisone results in increased histone H3-K27 acetylation] which results in increased expression of FASN mRNA], in Fetus, Hepatocytes, Cell Line (PMID 30776459)
- Resveratrol inhibits the reaction [[Hydrocortisone results in increased histone H3-K27 acetylation] which results in increased expression of SREBF1 mRNA], in Fetus, Hepatocytes, Cell Line (PMID 30776459)
- Resveratrol results in decreased histone H3-K27 acetylation, in Fetus, Hepatocytes, Cell Line (PMID 30776459, 30825513)
- MIR137 mRNA affects the reaction [Resveratrol results in decreased histone H3-K27 trimethylation], in Brain, Cell Line, Tumor (PMID 25505154)
- Resveratrol results in decreased histone H3-K27 trimethylation, in Brain, Cell Line, Tumor (PMID 25505154)
- Resveratrol analog results in increased hydrogen peroxide biosynthetic process, in Jurkat Cells (PMID 24398169)
- Resveratrol inhibits the reaction [benzylamine results in increased hydrogen peroxide biosynthetic process], in Abdominal Fat (PMID 27475863)
- Resveratrol inhibits the reaction [Tyramine results in increased hydrogen peroxide biosynthetic process], in Abdominal Fat (PMID 27475863)
- Resveratrol results in decreased hydrogen peroxide biosynthetic process, in Abdominal Fat (PMID 27475863)
- Resveratrol affects hydrogen peroxide metabolic process, in MCF-7 Cells (PMID 24812624)
- Resveratrol inhibits the reaction [Fluorouracil results in increased IkappaB kinase activity], in HCT116 Cells (PMID 26310874)
- Resveratrol results in decreased I-kappaB phosphorylation, in Lung, Epithelial Cells, Cells, Cultured (PMID 24617573)
- Resveratrol affects inflammatory response, in Serum (PMID 24035785)
- Resveratrol affects inflammatory response, in Blood Cells, Cells, Cultured (PMID 24035785)
- Resveratrol inhibits the reaction [1-Methyl-4-phenylpyridinium promotes the reaction [Hydrogen Peroxide results in increased inorganic cation import across plasma membrane]], in Neural Stem Cells, Cell Line, Tumor (PMID 27957685)
- Resveratrol inhibits the reaction [deoxynivalenol results in increased iron import into cell], in Hep G2 Cells (PMID 37419272)
- Resveratrol inhibits the reaction [erastin results in increased iron import into cell], in Hep G2 Cells (PMID 37419272)
- Resveratrol inhibits the reaction [RSL3 compound results in increased iron import into cell], in Hep G2 Cells (PMID 37419272)
- Resveratrol affects JNK cascade, in Lung, Epithelial Cells, Cells, Cultured (PMID 24617573)
- Resveratrol results in decreased lactate biosynthetic process, in Ovary, Cell Line, Tumor (PMID 17825886)
- Resveratrol analog results in increased lipid catabolic process, in Lung, Cell Line, Tumor (PMID 25776512)
- Resveratrol results in increased lipid catabolic process, in Lung, Cell Line, Tumor (PMID 25776512)
- dorsomorphin inhibits the reaction [Resveratrol inhibits the reaction [Glucose results in increased lipid oxidation]], in Human Umbilical Vein Endothelial Cells (PMID 26188290)
- dorsomorphin inhibits the reaction [Resveratrol inhibits the reaction [[Glucose results in increased lipid oxidation] which results in increased abundance of Malondialdehyde]], in Human Umbilical Vein Endothelial Cells (PMID 26188290)
- Resveratrol inhibits the reaction [Glucose results in increased lipid oxidation], in Human Umbilical Vein Endothelial Cells (PMID 26188290)
- Resveratrol inhibits the reaction [[Glucose results in increased lipid oxidation] which results in increased abundance of Malondialdehyde], in Human Umbilical Vein Endothelial Cells (PMID 26188290)
- Resveratrol inhibits the reaction [tert-Butylhydroperoxide results in increased lipid oxidation], in Embryo, Mammalian, Fibroblasts, Cells, Cultured (PMID 11316812)
- Resveratrol inhibits the reaction [[tert-Butylhydroperoxide results in increased lipid oxidation] which results in increased abundance of Thiobarbituric Acid Reactive Substances], in Embryo, Mammalian, Fibroblasts, Cells, Cultured (PMID 11316812)
- Resveratrol results in decreased lipoprotein oxidation, in Plasma (PMID 11723413)
- Resveratrol affects low-density lipoprotein receptor particle metabolic process, in Blood (PMID 23878368)
- [bisphenol F affects metabolic process] which affects the abundance of Resveratrol, in Colon (PMID 34774955)
- Resveratrol affects methionine metabolic process, in Cell Line, Tumor (PMID 23022493)
- Resveratrol results in increased methotrexate transport, in Caco-2 Cells (PMID 27377006)
- Resveratrol analog results in decreased microtubule polymerization, in HeLa Cells (PMID 21851083)
- Resveratrol inhibits the reaction [HMGB1 protein results in decreased mitochondrial DNA replication], in Lung, Endothelial Cells, Cells, Cultured (PMID 25979658)
- Resveratrol results in increased mitochondrial DNA replication, in Skin, Fibroblasts, Cells, Cultured (PMID 24582596)
- Resveratrol affects mitochondrial respiratory chain complex assembly, in Fibroblasts (PMID 24365713)
- Resveratrol results in increased mitochondrion organization, in Hep G2 Cells (PMID 24041027)
- tin protoporphyrin IX inhibits the reaction [Resveratrol results in increased mitochondrion organization], in Hep G2 Cells (PMID 24041027)
- Resveratrol affects mitotic cell cycle process, in Pancreas, Cell Line, Tumor (PMID 32070777)
- [Resveratrol affects mitotic cell cycle process] which results in increased mitotic S phase, in Pancreas, Cell Line, Tumor (PMID 32070777)
- Resveratrol inhibits the reaction [[Glucose affects mitotic cell cycle process] which results in increased mitotic S phase], in Mesangial Cells, Cells, Cultured (PMID 38156429)
- [xanthohumol co-treated with Resveratrol] affects mitotic cell cycle process, in Pancreas, Cell Line, Tumor (PMID 32070777)
- [Resveratrol results in increased negative regulation of mitotic cell cycle] which results in increased mitotic G1 phase, in Tongue, Cell Line, Tumor (PMID 32621571)
- [Resveratrol results in increased negative regulation of mitotic cell cycle] which results in decreased mitotic G2 phase, in Tongue, Cell Line, Tumor (PMID 32621571)
- [Resveratrol results in decreased positive regulation of mitotic cell cycle phase transition] which results in increased mitotic S phase, in Embryo, Mammalian, Fibroblasts, Cells, Cultured (PMID 11316812)
- [Resveratrol results in increased negative regulation of mitotic cell cycle] which results in decreased mitotic S phase, in Tongue, Cell Line, Tumor (PMID 32621571)
- PARP1 protein affects the reaction [Resveratrol results in increased NAD biosynthetic process], in HeLa Cells (PMID 25533949)
- Resveratrol results in decreased NAD biosynthetic process, in HeLa Cells (PMID 25533949)
- [Resveratrol results in decreased NAD biosynthetic process] which results in increased abundance of Adenosine Diphosphate Ribose, in HeLa Cells (PMID 25533949)
- [Resveratrol results in decreased NAD biosynthetic process] which results in increased abundance of Niacinamide, in HeLa Cells (PMID 25533949)
- Resveratrol results in increased NAD biosynthetic process, in HeLa Cells (PMID 25533949)
- YARS1 protein affects the reaction [Resveratrol results in increased NAD biosynthetic process], in HeLa Cells (PMID 25533949)
- Resveratrol inhibits the reaction [tert-Butylhydroperoxide results in decreased NADH dehydrogenase (ubiquinone) activity], in Human Umbilical Vein Endothelial Cells (PMID 25522270)
- Resveratrol results in increased NADH oxidation, in Hep G2 Cells (PMID 24178296)
- Resveratrol affects negative regulation by host of viral genome replication, in Hepatocytes, Cell Line (PMID 24331693)
- Resveratrol results in increased negative regulation of androgen receptor signaling pathway, in Cell Line, Tumor (PMID 30247711)
- Resveratrol affects negative regulation of angiogenesis, in Muscle, Skeletal, Blood Vessels (PMID 25128170)
- Resveratrol affects negative regulation of angiogenesis, in Colon, Cell Line, Tumor (PMID 23536519)
- Resveratrol affects negative regulation of apoptotic signaling pathway, in Mesenchymal Stem Cells, Cells, Cultured (PMID 24962570)
- SIRT1 protein affects the reaction [Resveratrol affects negative regulation of apoptotic signaling pathway], in Mesenchymal Stem Cells, Cells, Cultured (PMID 24962570)
- Resveratrol affects negative regulation of cAMP-dependent protein kinase activity, in Muscle, Skeletal, Cells, Cultured (PMID 22898769)
- Resveratrol affects negative regulation of canonical Wnt signaling pathway, in HCT116 Cells (PMID 23255428)
- Resveratrol affects negative regulation of catalytic activity, in Hepatocytes, Cell Line (PMID 24224909)
- 3-methyladenine inhibits the reaction [Resveratrol affects negative regulation of cell death], in Human Umbilical Vein Endothelial Cells (PMID 23358928)
- 6-chloro-2,3,4,9-tetrahydro-1H-carbazole-1-carboxamide inhibits the reaction [Resveratrol affects negative regulation of cell death], in Human Umbilical Vein Endothelial Cells (PMID 23358928)
- Resveratrol affects negative regulation of cell death, in Leukocytes, Cell Line (PMID 24413982)
- Resveratrol affects negative regulation of cell death, in Granulosa Cells, Cells, Cultured (PMID 24170104)
- Resveratrol affects negative regulation of cell death, in Human Umbilical Vein Endothelial Cells (PMID 23358928)
- pyrazolanthrone promotes the reaction [Resveratrol affects negative regulation of cell migration], in Liver, Cell Line, Tumor (PMID 23437203)
- Resveratrol affects negative regulation of cell migration, in Prostate, Cell Line, Tumor (PMID 23272133)
- Resveratrol affects negative regulation of cell migration, in Pancreas, Cell Line, Tumor (PMID 23992306)
- Resveratrol affects negative regulation of cell migration, in Liver, Cell Line, Tumor (PMID 23437203)
- Resveratrol affects negative regulation of cell migration, in Blood Cells (PMID 23224687)
- ADORA3 protein affects the reaction [[Resveratrol metabolite results in decreased expression of CCND1 protein] which affects negative regulation of cell population proliferation], in Colon, Cell Line, Tumor (PMID 23650147)
- dorsomorphin inhibits the reaction [Resveratrol affects negative regulation of cell population proliferation], in Colon, Cell Line, Tumor (PMID 23650147)
- MRS 1191 inhibits the reaction [Resveratrol affects negative regulation of cell population proliferation], in Colon, Cell Line, Tumor (PMID 23650147)
- Panobinostat promotes the reaction [Resveratrol affects negative regulation of cell population proliferation], in Lymphatic System, Cell Line, Tumor (PMID 23681230)
- PDCD4 protein affects the reaction [Resveratrol affects negative regulation of cell population proliferation], in Prostate, Cell Line, Tumor (PMID 23272133)
- Pemetrexed promotes the reaction [Resveratrol affects negative regulation of cell population proliferation], in Lung, Cell Line, Tumor (PMID 23912706)
- Resveratrol affects negative regulation of cell population proliferation, in Prostate, Cell Line, Tumor (PMID 23272133)
- Resveratrol affects negative regulation of cell population proliferation, in Nasopharynx, Cell Line, Tumor (PMID 23314035)
- Resveratrol affects negative regulation of cell population proliferation, in T-Lymphocytes, Cell Line, Tumor (PMID 24331535)
- Resveratrol affects negative regulation of cell population proliferation, in Pancreas, Cell Line, Tumor (PMID 23992306)
- Resveratrol affects negative regulation of cell population proliferation, in Lymphatic System, Cell Line, Tumor (PMID 23681230)
- Resveratrol affects negative regulation of cell population proliferation, in Lung, Cell Line, Tumor (PMID 23680031, 23912706)
- Resveratrol affects negative regulation of cell population proliferation, in Synovial Membrane, Cells, Cultured (PMID 23137833)
- Resveratrol affects negative regulation of cell population proliferation, in T-Lymphocytes, Cell Line (PMID 24090995)
- Resveratrol affects negative regulation of cell population proliferation, in Lymphocytes, Cell Line (PMID 23251493)
- Resveratrol affects negative regulation of cell population proliferation, in HCT116 Cells (PMID 23536519, 23650147)
- Resveratrol affects negative regulation of cell population proliferation, in Caco-2 Cells (PMID 23536519, 23650147)
- Resveratrol affects negative regulation of cell population proliferation, in Skin, Cell Line, Tumor (PMID 24196280)
- Resveratrol affects negative regulation of cell population proliferation, in Endometrium (PMID 24604232)
- Resveratrol affects negative regulation of cell population proliferation, in Colon, Cell Line, Tumor (PMID 23650147)
- Resveratrol affects negative regulation of cell population proliferation, in Liver, Cell Line, Tumor (PMID 24023672)
- Resveratrol affects negative regulation of cell population proliferation, in Hep G2 Cells (PMID 24023672)
- Resveratrol affects negative regulation of cell population proliferation, in Keloid, Fibroblasts, Cells, Cultured (PMID 23815229)
- Resveratrol inhibits the reaction [1-Methyl-4-phenylpyridinium results in increased negative regulation of cell population proliferation], in Neural Stem Cells, Cell Line, Tumor (PMID 27957685)
- Resveratrol inhibits the reaction [Chromones analog results in increased negative regulation of cell population proliferation], in Hep G2 Cells (PMID 22583868)
